Photorespiration in Zea mays (Maize)

Class: Photosynthesis

Sub-pathway: glycine from 2-phosphoglycolate
Step 2 of 3: Glycolate oxidase 1, gene GO1, UniProt A0A3L6E0R4, EC 1.1.3.15
  glycolate + O2 => glyoxylate + H2O2 [RHEA:25311] PMID:25416784
  Cofactors: FMN
  Location: Peroxisome
  Evidence for the pathway: experimental (PMID:18805949)
